2-Methoxy-5Z-hexadecenoic acid
KEGG compound C13792
Also called: 2-Methoxy-5Z-hexadecenoate; (5Z)-2-Methoxyhexadecenoic acid

Properties
  Formula: C17H32O3
  Exact mass: 284.2351
  Mol weight: 284.4342

Classification
  Lipids > FA  Fatty acyls > FA01 Fatty Acids and Conjugates > FA0108 Methoxy fatty acids

Cross-references
  PubChem: 854037
  ChEBI: 34293
  LIPIDMAPS: LMFA01080001
  3DMET: B05651
  NIKKAJI: J1.034.440I
